MNXR165588: cyanophycin synthase (L-aspartate-adding)

Reaction: [L-4-(L-arginin-2-N-yl)aspartate](n) (MNXM1088866) + L-aspartate (MNXM1364497) + ATP (MNXM3) = [L-4-(L-arginin-2-N-yl)aspartate](n)-L-aspartate (MNXM1088868) + ADP (MNXM40333) + phosphate (MNXM9)
Not balanced or not checked.
Compounds:
- [L-4-(L-arginin-2-N-yl)aspartate](n) (MNXM1088866; rheaP:13728)
- L-aspartate (MNXM1364497; chebi:29991), C4H6NO4, charge -1, SMILES [NH3+][C@@H](CC(=O)[O-])C(=O)[O-]
- ATP (MNXM3; chebi:30616), C10H12N5O13P3, charge -4, SMILES NC1=NC=NC2=C1N=CN2[C@@H]1O[C@H](COP(=O)([O-])OP(=O)([O-])OP(=O)([O-])[O-])[C@@H](O)[C@H]1O
- [L-4-(L-arginin-2-N-yl)aspartate](n)-L-aspartate (MNXM1088868; rheaP:13733)
- ADP (MNXM40333; chebi:456216), C10H12N5O10P2, charge -3, SMILES NC1=NC=NC2=C1N=CN2[C@@H]1O[C@H](COP(=O)([O-])OP(=O)([O-])[O-])[C@@H](O)[C@H]1O
- phosphate (MNXM9; chebi:43474), HO4P, charge -2, SMILES [H]OP(=O)([O-])[O-]
EC numbers: 6.3.2.29 (cyanophycin synthase (L-aspartate-adding))

The same reaction in each source database:
- Rhea 13277: [L-4-(L-arginin-2-N-yl)aspartate](n) + L-aspartate + ATP = [L-4-(L-arginin-2-N-yl)aspartate](n)-L-aspartate + ADP + phosphate + H(+)
